1-(5Z,8Z,11Z,14Z)-eicosatetraenoyl-N-(acetyl)-sphing-4-enine (cpd40678) in ModelSEED biochemistry

formula C40H69NO4, charge 0; SMILES CCCCC/C=C\C/C=C\C/C=C\C/C=C\CCCC(=O)OC[C@H](NC(C)=O)[C@H](O)/C=C/CCCCCCCCCCCCC; InChIKey CMAAWROGDNJKGL-HLDXBUSGSA-N

Synonyms: (2S,3R,4E)-2-acetamido-3-hydroxyoctadec-4-en-1-yl (5Z,8Z,11Z,14Z)-icosa-5,8,11,14-tetraenoate; 1-(5Z,8Z,11Z,14Z)-icosatetraenoyl-N-acetylsphingosine; 1-20:4(omega-6)-NAS; 1-arachidonoyl-N-acetylsphingosine

ChEBI 76080

Formed in:
- N-(acetyl)-sphing-4-enine + 1-hexadecanoyl-2-(5Z,8Z,11Z,14Z-eicosatetraenoyl)-sn-glycero-3-phosphocholine <=> 1-Palmitoylglycerophosphocholine + 1-(5Z,8Z,11Z,14Z)-eicosatetraenoyl-N-(acetyl)-sphing-4-enine (rxn50873)
- N-(acetyl)-sphing-4-enine + 1-hexadecanoyl-2-(5Z,8Z,11Z,14Z-eicosatetraenoyl)-sn-glycero-3-phosphoethanolamine <=> 1-16:0-lysoPE + 1-(5Z,8Z,11Z,14Z)-eicosatetraenoyl-N-(acetyl)-sphing-4-enine (rxn50890)
- N-(acetyl)-sphing-4-enine + 1-octadecanoyl-2-(5Z,8Z,11Z,14Z-eicosatetraenoyl)-sn-glycero-3-phosphocholine <=> 1-18:0-lysoPC + 1-(5Z,8Z,11Z,14Z)-eicosatetraenoyl-N-(acetyl)-sphing-4-enine (rxn54223)